# (GlcNAc)2 (Man)4
KEGG glycan G02968

Properties:
- Mass: 1073
- Composition: (GlcNAc)2 (Man)4
